Equation: (S)-cis-N-methylcanadine + reduced [NADPH--hemoprotein reductase] + O2 = allocryptopine + oxidized [NADPH--hemoprotein reductase] + H2O + 2 H(+)
Left side:
- (S)-cis-N-methylcanadine: CHEBI:50540; formula C21H24NO4, charge 1; SMILES COc1ccc2c(c1OC)C[N@+]1(C)CCc3cc4c(cc3[C@@H]1C2)OCO4
- reduced [NADPH--hemoprotein reductase]: GENERIC:11964; reactive part FMNH2 (CHEBI:57618)
- O2 [dioxygen]: CHEBI:15379; formula O2, charge 0; SMILES O=O
Right side:
- allocryptopine: CHEBI:17390; formula C21H23NO5, charge 0; SMILES COc1ccc2c(c1OC)CN(C)CCc1cc3c(cc1C(=O)C2)OCO3
- oxidized [NADPH--hemoprotein reductase]: GENERIC:11965; reactive part FMN (CHEBI:58210)
- H2O [water]: CHEBI:15377; formula H2O, charge 0; SMILES O
- 2 x H(+) [hydron]: CHEBI:15378; formula H, charge 1; SMILES [H+]
Reaction SMILES (left to right): [H][C@@]12CC3=C(C[N@+]1(C)CCC1=C/C4=C(\C=C/12)OCO4)C(OC)=C(OC)C=C3.CC1=C(C)C=C2C(=C1)NC1=C(NC(=O)NC1=O)N2C[C@H](O)[C@H](O)[C@H](O)COP(=O)([O-])[O-].O=O>>COC1=C(OC)C2=C(C=C1)CC(=O)C1=C(/C=C3\OCO/C3=C/1)CCN(C)C2.CC1=C(C)C=C2C(=C1)/N=C1/C(=O)[N-]C(=O)N=C1N2C[C@H](O)[C@H](O)[C@H](O)COP(=O)([O-])[O-].[H]O[H].[H+].[H+]
Status: approved, chemically balanced.

Enzymes curated in Swiss-Prot (1 proteins, 1 organisms):
- Papaver somniferum (Opium poppy): CYP82N4 (L7X3S1; experimental; PMID:23313486)

Literature: PMID:23313486

Enzyme classification: EC 1.14.14.97, methyltetrahydroprotoberberine 14-monooxygenase
Gene Ontology function: GO:0047084 methyltetrahydroprotoberberine 14-monooxygenase activity
Cross-references: MetaCyc 1.14.13.37-RXN; KEGG R03842
Comment: Published in: Rueffer, M. and Zenk, M.H. Enzymatic formation of protopines by a microsomal cytochrome-P-450 system of Corydalis vaginans. Tetrahedron Lett. 28 (1987) 5307–5310. DOI:10.1016/S0040-4039(00)96715-7
Rhea entry RHEA:23684.
